hispidulin
Rattus norvegicus, Comparative Toxicogenomics Database, MeSH C055957

Hispidulin results in decreased activity of protein:
- SLCO1B1 (PMID 32259555)

Interactions in context:
- hispidulin inhibits the reaction [4-Aminopyridine results in increased phosphorylation of MAPK1 protein] (PMID 22759588)
- hispidulin inhibits the reaction [4-Aminopyridine results in increased phosphorylation of MAPK3 protein] (PMID 22759588)
- [hispidulin results in decreased activity of SLCO1B1 protein] which results in decreased uptake of Bosentan (PMID 32259555)
- [hispidulin results in decreased activity of SLCO1B1 protein] which results in decreased uptake of Methotrexate (PMID 32259555)
